ModelSEED model template for fungi. Each reaction is followed by the functional roles that bring it into a model.

UDP-glucose + Betanidin <=> UDP + H+ + Gomphrenin-I (rxn13960; conditional)
UDP-glucose + Betanidin <=> UDP + H+ + Betanin (rxn14075; conditional)
UDPglucuronate + Betanin <=> UDP + H+ + Amaranthin (rxn13970; conditional)
Amaranthin + 1-Feruloyl-D-glucose <=> D-Glucose + Celosianin II (rxn14335; conditional)
Betanin + 1-Feruloyl-D-glucose <=> D-Glucose + Lampranthin II (rxn14211; conditional)

These steps belong to the pathway Betalain biosynthesis.